# C17D12.1, Protein C17D12.1 (Caenorhabditis elegans)

Lipid-related gene in the LIPID MAPS Proteome Database (LMP008415). Gene ID 173045. UniProt Q9U3P7, Q8I4M8.

Synonyms: CELE_C17D12.1
Catalytic Activity: Palmitoyl-CoA + [protein]-L-cysteine = [protein]-S-palmitoyl-L-cysteine + CoA.
Similarity: Belongs to the DHHC palmitoyltransferase family.
Similarity: Contains 1 DHHC-type zinc finger.
Similarity: Contains DHHC-type zinc finger.
GO function: protein-cysteine S-palmitoyltransferase activity (IEA); zinc ion binding (IEA)
GO component: integral component of membrane (IEA)
Domains: Zinc finger, DHHC-type, palmitoyltransferase